Enzymatic reactions of one class (part 6 of 12)
922. D-altropyranose = aldehydo-D-altrose
   enzyme: no enzyme assigned
   note: natural substrates
   ids: MetaCyc RXN-14850
923. 15-demethoxy-epsilon-rhodomycinone + dioxygen + reduced two electron carrier + H+ = beta-rhodomycinone + H2O + CO2 + oxidized electron carrier
   enzyme: no enzyme assigned
   note: natural substrates, generic
   ids: MetaCyc RXN-14867
924. aldehydo-D-ribose = D-ribofuranose
   enzyme: no enzyme assigned
   note: natural substrates
   ids: MetaCyc RXN-14882
925. aldehydo-D-ribose = D-ribopyranose
   enzyme: no enzyme assigned
   note: natural substrates
   ids: MetaCyc RXN-14883
926. ATP + [protein]-L-threonine = ADP + [protein]-O-phospho-L-threonine + H+
   enzyme: no enzyme assigned
   note: natural substrates, protein
   ids: MetaCyc RXN-14906
927. ATP = ATP
   enzyme: no enzyme assigned
   note: natural substrates
   ids: MetaCyc RXN-14913
928. (8E)-10(S)-HOME + H2O + oxidized electron carrier = (8E,10S)-10-hydroperoxyoctadec-8-enoate + reduced two electron carrier
   enzyme: no enzyme assigned
   note: natural substrates, generic
   ids: MetaCyc RXN-14924
929. rhodoquinone + H+ + e- = rhodoquinol
   enzyme: no enzyme assigned
   note: natural substrates
   ids: MetaCyc RXN-14962
930. L-lyxopyranose = aldehydo-L-lyxose
   enzyme: no enzyme assigned
   note: natural substrates
   ids: MetaCyc RXN-14968
931. alpha-D-ribose 5-phosphate = aldehydo-D-ribose 5-phosphate
   enzyme: no enzyme assigned
   note: natural substrates
   ids: MetaCyc RXN-14997
932. aminopyrrolnitrin + dioxygen + NADPH + H+ = N-[2-chloro-6-(4-chloro-1H-pyrrol-3-yl)phenyl]hydroxylamine + NADP+ + H2O
   enzyme: no enzyme assigned
   note: natural substrates
   ids: MetaCyc RXN-15032
933. aminopyrrolnitrin + dioxygen + NADH + H+ = N-[2-chloro-6-(4-chloro-1H-pyrrol-3-yl)phenyl]hydroxylamine + NAD+ + H2O
   enzyme: no enzyme assigned
   note: natural substrates
   ids: MetaCyc RXN-15032_WOP
934. N-[2-chloro-6-(4-chloro-1H-pyrrol-3-yl)phenyl]hydroxylamine + NADP+ = 3-chloro-4-(3-chloro-2-nitrosophenyl)-1H-pyrrole + NADPH + H+
   enzyme: no enzyme assigned
   note: natural substrates
   ids: MetaCyc RXN-15033
935. N-[2-chloro-6-(4-chloro-1H-pyrrol-3-yl)phenyl]hydroxylamine + NAD+ = 3-chloro-4-(3-chloro-2-nitrosophenyl)-1H-pyrrole + NADH + H+
   enzyme: no enzyme assigned
   note: natural substrates
   ids: MetaCyc RXN-15033_WOP
936. 3-chloro-4-(3-chloro-2-nitrosophenyl)-1H-pyrrole + dioxygen + NADPH + H+ = pyrrolnitrin + H2O + NADP+
   enzyme: no enzyme assigned
   note: natural substrates
   ids: MetaCyc RXN-15034
937. 3-chloro-4-(3-chloro-2-nitrosophenyl)-1H-pyrrole + dioxygen + NADH + H+ = pyrrolnitrin + H2O + NAD+
   enzyme: no enzyme assigned
   note: natural substrates
   ids: MetaCyc RXN-15034_WOP
938. L-selenocystathionine = 2-aminoprop-2-enoate + seleno-L-homocysteine
   enzyme: no enzyme assigned
   note: natural substrates
   ids: MetaCyc RXN-15137
939. adenine + hydroxyl radical = isoguanine + H2O
   enzyme: no enzyme assigned
   note: natural substrates
   ids: MetaCyc RXN-15139
940. 2'-deoxyadenosine + hydroxyl radical = 2-oxo-2'-deoxyadenosine + H2O
   enzyme: no enzyme assigned
   note: natural substrates
   ids: MetaCyc RXN-15140
941. O-succinyl-L-homoserine = succinate + (Z)-2-aminobutenoate + H+
   enzyme: no enzyme assigned
   note: natural substrates
   ids: MetaCyc RXN-15147
942. (R)-synephrine = 4-[(E)-2-(methylamino)ethenyl]phenol + H2O
   enzyme: no enzyme assigned
   note: natural substrates
   ids: MetaCyc RXN-15192
943. 4-[(E)-2-(methylamino)ethenyl]phenol = 4-[(2Z)-2-(methylimino)ethyl]phenol
   enzyme: no enzyme assigned
   note: natural substrates
   ids: MetaCyc RXN-15193
944. 4-[(2Z)-2-(methylimino)ethyl]phenol + H2O = (4-hydroxyphenyl)acetaldehyde + methylamine
   enzyme: no enzyme assigned
   note: natural substrates
   ids: MetaCyc RXN-15194
945. octopamine = 4-[(Z)-2-aminoethenyl]phenol + H2O + H+
   enzyme: no enzyme assigned
   note: natural substrates
   ids: MetaCyc RXN-15195
946. H+ + 4-[(Z)-2-aminoethenyl]phenol = 4-(2-iminoethyl)phenol
   enzyme: no enzyme assigned
   note: natural substrates
   ids: MetaCyc RXN-15196
947. 4-(2-iminoethyl)phenol + H2O = (4-hydroxyphenyl)acetaldehyde + ammonium
   enzyme: no enzyme assigned
   note: natural substrates
   ids: MetaCyc RXN-15197
948. E. coli osmoregulated periplasmic glucan (OPG) + phosphatidylethanolamine = E. coli osmoregulated periplasmic glucan with phosphotidylethanolamine substituent + 1,2-diacyl-sn-glycerol
   enzyme: no enzyme assigned
   note: natural substrates, generic, polymer
   ids: MetaCyc RXN-15210
949. aldehydo-D-paratose = D-paratopyranose
   enzyme: no enzyme assigned
   note: natural substrates
   ids: MetaCyc RXN-15219
950. aldehydo-abequose = abequopyranose
   enzyme: no enzyme assigned
   note: natural substrates
   ids: MetaCyc RXN-15220
951. ascarylopyranose = aldehydo-ascarylose
   enzyme: no enzyme assigned
   note: natural substrates
   ids: MetaCyc RXN-15221
952. colitopyranose = aldehydo-L-colitose
   enzyme: no enzyme assigned
   note: natural substrates
   ids: MetaCyc RXN-15222
953. aldehydo-tyvelose = tyvelopyranose
   enzyme: no enzyme assigned
   note: natural substrates
   ids: MetaCyc RXN-15223
954. N-acetyl-beta-neuraminate + H+ = N-acetyl-beta-neuraminate + H+
   enzyme: no enzyme assigned
   note: natural substrates
   ids: MetaCyc RXN-15314
955. N-acetyl-beta-neuraminate = N-acetyl-beta-neuraminate
   enzyme: no enzyme assigned
   note: natural substrates
   ids: MetaCyc RXN-15315
956. plastoquinol-9 + oxidized electron carrier = plastoquinone-9 + reduced two electron carrier
   enzyme: no enzyme assigned
   note: natural substrates, generic
   ids: MetaCyc RXN-15337
957. alpha-D-ribose 5-phosphate = beta-D-ribose 5-phosphate
   enzyme: no enzyme assigned
   note: natural substrates
   ids: MetaCyc RXN-15345
958. beta-D-ribose 5-phosphate = aldehydo-D-ribose 5-phosphate
   enzyme: no enzyme assigned
   note: natural substrates
   ids: MetaCyc RXN-15346
959. [SoxY protein]-L-cysteine + sulfite + H+ = [a SoxY protein]-S-sulfinyl-L-cysteine + H2O
   enzyme: no enzyme assigned
   note: An in vitro reconstituted Sox system mediates not only |FRAME: S2O3|, but also |FRAME: SO3|-dependent cytochrome c reduction |CITS: [9260941][11443084]|. While thiosulfate oxidation yields eight electrons, sulfite oxidation follows the following equation, and yields only 2 electrons per mol substrate:  |FRAME:SO3| + |FRAME:WATER| = |FRAME:SULFATE| + 2|FRAME:E-| + 2|FRAME:PROTON|  Sulfite oxidation does not require the presence of the SoxCD protein. The product of bisulfite binding to |FRAME: SoxZY-L-Cysteine| is proposed to be a sulfinate derivative as shown here |CITS: [24030319]|. SoxY-sulfinate could then serve as a substrate donor for an as-yet unknown sulfite transport system, releasing bisulfite inside the cytoplasm, which is then oxidized by |FRAME: CPLX-8835| via the reaction  |FRAME: SULFITE-DEHYDROGENASE-RXN| ; natural substrates, protein
   ids: MetaCyc RXN-15347
960. S-sulfanylglutathione + glutathione = hydrogen sulfide + glutathione disulfide
   enzyme: no enzyme assigned
   note: natural substrates
   ids: MetaCyc RXN-15348
961. 12,13beta-epoxy-16beta-hydroxy-beta-amyrin = des-acyl avenacin A
   enzyme: no enzyme assigned
   note: natural substrates, generic
   ids: MetaCyc RXN-15387
962. 9-prenyl-5,10-dihydrophenazine-1-carboxylate + dioxygen = endophenazine A + H2O
   enzyme: no enzyme assigned
   note: natural substrates
   ids: MetaCyc RXN-15416
963. 4-O-prenyl-L-tyrosine + L-serine = phomamide + H2O
   enzyme: no enzyme assigned
   note: natural substrates
   ids: MetaCyc RXN-15420
964. plastoquinone + e- + H+ = plastoquinol + H+
   enzyme: no enzyme assigned
   note: This is a specialized summary half-reaction that glosses over the complicated details of the 2-step process occurring inside of a cytochrome b6f complex.; natural substrates
   ids: MetaCyc RXN-15451
965. oxidized ferredoxin [iron-sulfur] cluster + e- = reduced ferredoxin [iron-sulfur] cluster
   enzyme: no enzyme assigned
   note: natural substrates, generic, protein
   ids: MetaCyc RXN-15468,RXN-17742
966. gentisyl alcohol + dioxygen = phyllostine + H2O
   enzyme: no enzyme assigned
   note: natural substrates
   ids: MetaCyc RXN-15481
967. [protein]-L-histidine + 2,3-diphospho-D-glycerate = [protein]-Npi-phospho-L-histidine + 2-or-3 phospho-D-glycerate
   enzyme: no enzyme assigned
   note: natural substrates, protein
   ids: MetaCyc RXN-15509
968. [protein]-Npi-phospho-L-histidine + 2-phospho-D-glycerate = [protein]-L-histidine + 2,3-diphospho-D-glycerate
   enzyme: no enzyme assigned
   note: natural substrates, protein
   ids: MetaCyc RXN-15510
969. [protein]-Npi-phospho-L-histidine + 2-or-3 phospho-D-glycerate = [protein]-L-histidine + 2,3-diphospho-D-glycerate
   enzyme: no enzyme assigned
   note: natural substrates, protein
   ids: MetaCyc RXN-15512
970. S-alkyl-L-cysteine = alkyl-thiol + 2-aminoprop-2-enoate
   enzyme: no enzyme assigned
   note: natural substrates, generic
   ids: MetaCyc RXN-15577
971. O-carbamoyl-L-serine + H+ = 2-aminoprop-2-enoate + CO2 + ammonium
   enzyme: no enzyme assigned
   note: natural substrates
   ids: MetaCyc RXN-15580
972. 3-chloro-D-alanine = 2-aminoprop-2-enoate + chloride + H+
   enzyme: no enzyme assigned
   note: natural substrates
   ids: MetaCyc RXN-15584
973. Fe3+ + e- = Fe2+
   enzyme: no enzyme assigned
   note: natural substrates
   ids: MetaCyc RXN-15596,RXN-15826
974. monodehydroascorbate radical + e- = L-ascorbate
   enzyme: no enzyme assigned
   note: natural substrates
   ids: MetaCyc RXN-15597
975. 2-oxoglutaramate = 2-hydroxy-5-oxoproline
   enzyme: no enzyme assigned
   note: natural substrates
   ids: MetaCyc RXN-15651
976. dihydromonacolin L acid + H+ = dihydromonacolin L lactone + H2O
   enzyme: no enzyme assigned
   note: natural substrates
   ids: MetaCyc RXN-15691
977. monacolin L acid + H+ = monacolin L lactone + H2O
   enzyme: no enzyme assigned
   note: natural substrates
   ids: MetaCyc RXN-15692
978. 3alpha-hydroxy-3,5-dihydromonacolin L acid + H+ = 3alpha-hydroxy-3,5-dihydromonacolin L lactone + H2O
   enzyme: no enzyme assigned
   note: natural substrates
   ids: MetaCyc RXN-15693
979. lovastatin lactone + H2O = lovastatin acid + H+
   enzyme: no enzyme assigned
   note: natural substrates
   ids: MetaCyc RXN-15695
980. pravastatin lactone + H2O = pravastatin acid + H+
   enzyme: no enzyme assigned
   note: natural substrates
   ids: MetaCyc RXN-15720
981. huvastatin lactone + H2O = huvastatin acid + H+
   enzyme: no enzyme assigned
   note: natural substrates
   ids: MetaCyc RXN-15721
982. 5,10-methylenetetrahydropteroyl mono-L-glutamate + H+ + e- = 5-methyltetrahydropteroyl mono-L-glutamate
   enzyme: no enzyme assigned
   note: natural substrates
   ids: MetaCyc RXN-15764
983. 4-hydroxy-2,2'-bipyrrole-5-carbaldehyde + 2-methyl-3-pentyl-1H-pyrrole + ATP = norprodigiosin + ADP + phosphate + H+
   enzyme: no enzyme assigned
   note: natural substrates
   ids: MetaCyc RXN-15788
984. hercynine + L-selenocysteine + dioxygen = hercynylselenocysteine + H2O
   enzyme: no enzyme assigned
   note: This reaction, described in |CITS: [24828577]|, cannot be balanced.; natural substrates
   ids: MetaCyc RXN-15803
985. oxidized c-type cytochrome + e- = reduced c-type cytochrome
   enzyme: no enzyme assigned
   note: natural substrates, generic, protein
   ids: MetaCyc RXN-15815,RXN-15987
986. arsenate + H+ + e- = arsenous acid + H2O
   enzyme: no enzyme assigned
   note: natural substrates
   ids: MetaCyc RXN-15817,RXN-15837
987. oxidized rusticyanin + e- = reduced rusticyanin
   enzyme: no enzyme assigned
   note: natural substrates, generic
   ids: MetaCyc RXN-15825,RXN-15834
988. oxidized cytochrome c552 + e- = reduced cytochrome c552
   enzyme: no enzyme assigned
   note: natural substrates, generic, protein
   ids: MetaCyc RXN-15827
989. oxidized cytochrome c4 + e- = reduced cytochrome c4
   enzyme: no enzyme assigned
   note: natural substrates, generic, protein
   ids: MetaCyc RXN-15828
990. oxidized CycA1 cytochrome + e- = reduced CycA1 cytochrome
   enzyme: no enzyme assigned
   note: natural substrates, generic, protein
   ids: MetaCyc RXN-15831
991. oxidized Cyc1 cytochrome + e- = reduced Cyc1 cytochrome
   enzyme: no enzyme assigned
   note: natural substrates, generic, protein
   ids: MetaCyc RXN-15833
992. oxidized azurin + e- = reduced azurin
   enzyme: no enzyme assigned
   note: natural substrates, generic
   ids: MetaCyc RXN-15835
993. tetrathionate + e- + H+ = thiosulfate
   enzyme: no enzyme assigned
   note: natural substrates
   ids: MetaCyc RXN-15839
994. L-alanin-3-yl L-histidin-5-yl S-oxide = mercaptohistidine + pyruvate + H2O
   enzyme: no enzyme assigned
   note: The exact reaction is not known |CITS: [11606184]|.; natural substrates
   ids: MetaCyc RXN-15848
995. nitrate + H+ + e- = nitric oxide + H2O
   enzyme: no enzyme assigned
   note: natural substrates
   ids: MetaCyc RXN-15858
996. nitrate + H+ + e- = ammonium + H2O
   enzyme: no enzyme assigned
   note: natural substrates
   ids: MetaCyc RXN-15859
997. dioxygen + H+ + e- = hydrogen peroxide
   enzyme: no enzyme assigned
   note: natural substrates
   ids: MetaCyc RXN-15860
998. hydroxylamine + H+ + e- = ammonium + H2O
   enzyme: no enzyme assigned
   note: natural substrates
   ids: MetaCyc RXN-15861
999. ammonia + dioxygen + H+ + e- = hydroxylamine + H2O
   enzyme: no enzyme assigned
   note: natural substrates
   ids: MetaCyc RXN-15862
1000. oxidized electron carrier + H+ + e- = reduced two electron carrier
   enzyme: no enzyme assigned
   note: natural substrates, generic
   ids: MetaCyc RXN-15863
1001. D-glucaro-1,4-lactone + H2O = D-glucarate + H+
   enzyme: no enzyme assigned
   note: natural substrates
   ids: MetaCyc RXN-15906
1002. (O-carbamoyl)adenylate + HypE [NiFe]-hydrogenase maturation protein = [HypE hydrogenase maturation protein]-S-carbamoyl-L-cysteine + AMP + H+
   enzyme: no enzyme assigned
   note: natural substrates, protein
   ids: MetaCyc RXN-15915
1003. L-galactono-1,5-lactone = L-galactono-1,4-lactone
   enzyme: no enzyme assigned
   note: natural substrates
   ids: MetaCyc RXN-15925
1004. oxidized cytochrome c551 + e- = reduced cytochrome c551
   enzyme: no enzyme assigned
   note: natural substrates, generic, protein
   ids: MetaCyc RXN-15953
1005. candicinolide + dioxygen + reduced ferredoxin [iron-sulfur] cluster + H+ = 18-hydroxy candicinolide + H2O + oxidized ferredoxin [iron-sulfur] cluster
   enzyme: no enzyme assigned
   note: natural substrates, generic, protein
   ids: MetaCyc RXN-15972
1006. 18-hydroxy candicinolide + reduced ferredoxin [iron-sulfur] cluster + dioxygen + H+ = 18-oxo candicinolide + oxidized ferredoxin [iron-sulfur] cluster + H2O
   enzyme: no enzyme assigned
   note: natural substrates, generic, protein
   ids: MetaCyc RXN-15973
1007. 18-oxo candicinolide + dioxygen + reduced ferredoxin [iron-sulfur] cluster + H+ = 18-carboxy candicinolide + H2O + oxidized ferredoxin [iron-sulfur] cluster
   enzyme: no enzyme assigned
   note: natural substrates, generic, protein
   ids: MetaCyc RXN-15974
1008. (2R,4S)-2-methyl-2,3,3,4-tetrahydroxytetrahydrofuran = autoinducer 2 + H2O
   enzyme: no enzyme assigned
   note: natural substrates
   ids: MetaCyc RXN-15982
1009. S-alkylsulfenate = dialkyl-thiosulfinate + H2O
   enzyme: no enzyme assigned
   note: natural substrates, generic
   ids: MetaCyc RXN-16175
1010. 2,4-dinitrophenol + NADH = 4-nitrophenol + nitrite + NAD+
   enzyme: no enzyme assigned
   note: This is the presumed reaction employed by the Gram-negative bacterium |FRAME: TAX-426533|, which can use |FRAME: CPD-8179| as its sole source of carbon and nitrogen |CITS: [17590225]|. The product, |FRAME: P-NITROPHENOL|, is degraded further via the |FRAME: PWY-5487| pathway.; natural substrates
   ids: MetaCyc RXN-16307
1011. hydroxylamine + oxidized c-type cytochrome = nitroxyl + reduced c-type cytochrome + H+
   enzyme: no enzyme assigned
   note: natural substrates, generic, protein
   ids: MetaCyc RXN-16318
1012. nitroxyl + dioxygen + reduced c-type cytochrome + H+ = nitrite + H2O + oxidized c-type cytochrome
   enzyme: no enzyme assigned
   note: natural substrates, generic, protein
   ids: MetaCyc RXN-16319
1013. nitroxyl = nitrous oxide + H2O
   enzyme: no enzyme assigned
   note: natural substrates
   ids: MetaCyc RXN-16320
1014. oxaloacetate + H+ + e- = (S)-malate
   enzyme: no enzyme assigned
   note: natural substrates
   ids: MetaCyc RXN-16329
1015. protoporphyrin IX + H+ + e- = protoporphyrinogen IX
   enzyme: no enzyme assigned
   note: natural substrates
   ids: MetaCyc RXN-16330
1016. NADP+ + H+ + e- = NADPH
   enzyme: no enzyme assigned
   note: natural substrates
   ids: MetaCyc RXN-16333,RXN-19772,RXN-21272,RXN-924
1017. NAD+ + H+ + e- = NADH
   enzyme: no enzyme assigned
   note: natural substrates; The in vivo redox potential (E) of the NAD+/NADH couple is -280 mV |CITS: [19561621]|.; The in vivo redox potential (E') of the NAD+/NADH couple is -280 mV |CITS: [19561621]|.
   ids: MetaCyc RXN-16333_WOP,RXN-21238,RXN-21272_WOP,RXN0-5248
1018. uridylylated PII protein + H2O = PII protein + UMP
   enzyme: no enzyme assigned
   note: natural substrates, protein
   ids: MetaCyc RXN-16381
1019. riboflavin + L-histidine + oxidized electron carrier = 8alpha-(N(3)-histidyl)riboflavin + reduced two electron carrier
   enzyme: no enzyme assigned
   note: natural substrates, generic
   ids: MetaCyc RXN-16419
1020. phosphorylated phosphoglucosamine mutase + D-glucosamine 6-phosphate = glucosamine 1,6-diphosphate + phosphoglucosamine mutase
   enzyme: no enzyme assigned
   note: natural substrates, protein
   ids: MetaCyc RXN-16424
1021. phosphorylated phosphoacetylglucosamine mutase + N-acetyl-D-glucosamine 6-phosphate = N-acetyl-D-glucosamine 1,6-bisphosphate + phosphoacetylglucosamine mutase
   enzyme: no enzyme assigned
   note: natural substrates, protein
   ids: MetaCyc RXN-16425
1022. N-acetyl-D-glucosamine 1,6-bisphosphate + phosphoacetylglucosamine mutase = phosphorylated phosphoacetylglucosamine mutase + N-acetyl-alpha-D-glucosamine 1-phosphate
   enzyme: no enzyme assigned
   note: natural substrates, protein
   ids: MetaCyc RXN-16426
1023. Ala-Ser-Gly within a protein = 4-methylidene-imidazole-5-one cofactor + H2O
   enzyme: no enzyme assigned
   note: The cofactor |FRAME: CPD-6952| is formed autocatalytically by the elimination of two water molecules from the tripeptide Ala-Ser-Gly |CITS: [10220322]|.; natural substrates, protein
   ids: MetaCyc RXN-16450
1024. [protein]-L-tyrosine + [protein]-L-cysteine = copper-complexed cysteinyltyrosyl radical cofactor
   enzyme: no enzyme assigned
   note: This reaction cannot be balanced, as it describes only part of the actual reaction, which involves a copper ion, and acetate ion, and several other amino acids in the enzyme's polypeptide |CITS: [15777009]|.; natural substrates, protein
   ids: MetaCyc RXN-16451
1025. [protein]-L-tryptophan + [protein]-L-cysteine + dioxygen = cysteine tryptophylquinone
   enzyme: no enzyme assigned
   note: This unbalanced reaction reflects the lack of knowledge about the mechanism ionvolved ion the posttranslational biosynthesis of the |FRAME: CPD-12470| cofactor |CITS: [11717396]|.; natural substrates, protein
   ids: MetaCyc RXN-16452
1026. S-adenosyl-L-methionine + inactive [choline trimethylamine-lyase] = activated [choline trimethylamine-lyase] + 5'-deoxyadenosine + L-methionine
   enzyme: no enzyme assigned
   note: natural substrates, protein
   ids: MetaCyc RXN-16470
1027. beta-D-galacturonate = aldehydo-D-galacturonate
   enzyme: no enzyme assigned
   note: natural substrates
   ids: MetaCyc RXN-16514
1028. hexahydroxydiphenate + H+ = ellagate + H2O
   enzyme: no enzyme assigned
   note: natural substrates
   ids: MetaCyc RXN-16520
1029. pedunculagin + H2O = hexahydroxydiphenate + D-glucopyranose + H+
   enzyme: no enzyme assigned
   note: natural substrates
   ids: MetaCyc RXN-16521
1030. D-glucosone = 2-dehydro-D-glucopyranose
   enzyme: no enzyme assigned
   note: natural substrates
   ids: MetaCyc RXN-16611
1031. cystine = pyrrothine + H2O
   enzyme: no enzyme assigned
   note: natural substrates
   ids: MetaCyc RXN-16657
1032. fatty acid + L-alanine + glycine + holo-[SfmB glycyl-carrier protein] + H+ = acyl-L-alanyl-glycyl-[SfmB peptidyl-carrier-protein] + H2O
   enzyme: no enzyme assigned
   note: natural substrates, generic, protein
   ids: MetaCyc RXN-16725
1033. NADPH = 1,2-dihydro-beta-NADP
   enzyme: no enzyme assigned
   note: natural substrates
   ids: MetaCyc RXN-16765
1034. NADPH = 1,6-dihydro-beta-NADP
   enzyme: no enzyme assigned
   note: natural substrates
   ids: MetaCyc RXN-16766
1035. NADH = 1,6-dihydro-beta-NAD
   enzyme: no enzyme assigned
   note: natural substrates
   ids: MetaCyc RXN-16767
1036. NADH = 1,2-dihydro-beta-NAD
   enzyme: no enzyme assigned
   note: natural substrates
   ids: MetaCyc RXN-16768
1037. NADP+ + reduced two electron carrier = 1,2-dihydro-beta-NADP + oxidized electron carrier + H+
   enzyme: no enzyme assigned
   note: natural substrates, generic
   ids: MetaCyc RXN-16769
1038. NADP+ + reduced two electron carrier = 1,6-dihydro-beta-NADP + oxidized electron carrier + H+
   enzyme: no enzyme assigned
   note: natural substrates, generic
   ids: MetaCyc RXN-16770
1039. NAD+ + reduced two electron carrier = 1,6-dihydro-beta-NAD + oxidized electron carrier + H+
   enzyme: no enzyme assigned
   note: natural substrates, generic
   ids: MetaCyc RXN-16771
1040. NAD+ + reduced two electron carrier = 1,2-dihydro-beta-NAD + oxidized electron carrier + H+
   enzyme: no enzyme assigned
   note: natural substrates, generic
   ids: MetaCyc RXN-16772
1041. tirandamycin E + oxidized electron carrier = tirandamycin A + reduced two electron carrier
   enzyme: no enzyme assigned
   note: natural substrates, generic
   ids: MetaCyc RXN-16894
1042. tirandamycin F + oxidized electron carrier = tirandamycin D + reduced two electron carrier
   enzyme: no enzyme assigned
   note: natural substrates, generic
   ids: MetaCyc RXN-16895
1043. agmatine + cytidine = agmatidine + H2O
   enzyme: no enzyme assigned
   note: natural substrates
   ids: MetaCyc RXN-16944
1044. phosphorylated beta-phosphoglucomutase + beta-D-glucopyranose 1-phosphate = glucose-1,6-bisphosphate + beta-phosphoglucomutase + H+
   enzyme: no enzyme assigned
   note: natural substrates, protein
   ids: MetaCyc RXN-16995
1045. glucose-1,6-bisphosphate + beta-phosphoglucomutase + H+ = beta-D-glucose 6-phosphate + phosphorylated beta-phosphoglucomutase
   enzyme: no enzyme assigned
   note: natural substrates, protein
   ids: MetaCyc RXN-16996
1046. phosphorylated phosphoglucomutase + alpha-D-glucopyranose 1-phosphate = alpha-D-glucose 1,6-bisphosphate + phosphoglucomutase
   enzyme: no enzyme assigned
   note: natural substrates, protein
   ids: MetaCyc RXN-16997
1047. alpha-D-glucose 1,6-bisphosphate + phosphoglucomutase = D-glucopyranose 6-phosphate + phosphorylated phosphoglucomutase
   enzyme: no enzyme assigned
   note: natural substrates, protein
   ids: MetaCyc RXN-16998
1048. veratryl alcohol radical + hydrogen peroxide + compound III + H+ = veratraldehyde + H2O + compound I
   enzyme: no enzyme assigned
   note: natural substrates
   ids: MetaCyc RXN-17137
1049. arachidate + ATP + H+ = (arachidoyl)adenylate + diphosphate
   enzyme: no enzyme assigned
   note: natural substrates
   ids: MetaCyc RXN-17218
1050. [protein]-L-histidine + 3-phospho-D-glyceroyl phosphate = [protein]-Npi-phospho-L-histidine + 3-phospho-D-glycerate + H+
   enzyme: no enzyme assigned
   note: natural substrates, protein
   ids: MetaCyc RXN-17274
1051. [protein]-Npi-phospho-L-histidine + 3-phospho-D-glycerate = [protein]-L-histidine + 2,3-diphospho-D-glycerate
   enzyme: no enzyme assigned
   note: natural substrates, protein
   ids: MetaCyc RXN-17276
1052. (2Z,4E)-2-hydroxy-6-oxo-(4-bromophenoxy)-hexa-2,4-dienoate = 2-pyrone-6-carboxylate + 4-bromophenol
   enzyme: no enzyme assigned
   note: natural substrates
   ids: MetaCyc RXN-17345
1053. phosphoenolpyruvate + [PTS enzyme I]-L-histidine = pyruvate + [PTS enzyme I]-Npi-phospho-L-histidine
   enzyme: no enzyme assigned
   note: natural substrates, protein
   ids: MetaCyc RXN-17354
1054. [PTS enzyme I]-Npi-phospho-L-histidine + [HPr]-L-histidine = [PTS enzyme I]-L-histidine + [HPr protein]-Npi-phospho-L-histidine
   enzyme: no enzyme assigned
   note: natural substrates, protein
   ids: MetaCyc RXN-17355
1055. S-adenosyl-L-methionine + bacteriochlorophyllide c + H2O = 71-hydroxybacteriochlorophyllide c + 5'-deoxyadenosine + L-methionine + H+
   enzyme: no enzyme assigned
   note: natural substrates
   ids: MetaCyc RXN-17454
1056. 71,71-dihydroxybacteriochlorophyllide c = bacteriochlorophyllide e + H2O
   enzyme: no enzyme assigned
   note: natural substrates
   ids: MetaCyc RXN-17455
1057. phosphonoformate = phosphonate + CO2
   enzyme: no enzyme assigned
   note: natural substrates
   ids: MetaCyc RXN-17526
1058. butachlor + NADPH = phthalate + 2,6-bis-(1,1-dimethylethyl)-4-methylphenol + NADP+ + H+ + unknown compound
   enzyme: no enzyme assigned
   note: The enzyme encoded by the all2316 gene of |FRAME: TAX-103690| (AKR17A1) can degrade |FRAME: CPD-18941|. The main products are |FRAME: PHTHALATE| and |FRAME: CPD-18942|. However, the minor products are not known, and the reaction can not be balanced |CITS: [26372161]|.; natural substrates
   ids: MetaCyc RXN-17537
1059. butachlor + H2O = alachlor + propan-1-ol
   enzyme: no enzyme assigned
   note: This reaction is hypothetical and unlikely. It is based on the observation that cell-free extracts prepared from |FRAME: TAX-911638| converted  |FRAME: CPD-18941| to |FRAME: CPD-18948| |CITS: [21417467]|. An exact mechanism for this "partial C-dealkylation" was not provided.; natural substrates
   ids: MetaCyc RXN-17545
1060. (+)-dehydrodiconiferyl acid + electron-transfer quinone = (+)-dehydrodiconiferyl acid aldehyde + electron-transfer quinol
   enzyme: no enzyme assigned
   note: natural substrates
   ids: MetaCyc RXN-17550
1061. (+)-dehydrodiconiferyl acid gem-diol + electron-transfer quinone = (+)-dehydrodiconiferyl acid carboxylate + electron-transfer quinol + H+
   enzyme: no enzyme assigned
   note: natural substrates
   ids: MetaCyc RXN-17551
1062. N-nitrosodimethylamine + H2O = formaldehyde + methylamine + nitric oxide
   enzyme: no enzyme assigned
   note: natural substrates
   ids: MetaCyc RXN-17574
1063. tert-butoxymethanol = tert-butyl alcohol + formaldehyde
   enzyme: no enzyme assigned
   note: natural substrates
   ids: MetaCyc RXN-17611,RXN-17614
1064. methylglyoxal + [protein]-L-arginine = Nomega-(1-hydroxy-2-oxopropyl)-[protein]-L-arginine
   enzyme: no enzyme assigned
   note: natural substrates, protein
   ids: MetaCyc RXN-17629
1065. methylglyoxal + [protein]-L-lysine = N6-(1-hydroxy-2-oxopropyl)-[protein]-L-lysine + H+
   enzyme: no enzyme assigned
   note: natural substrates, protein
   ids: MetaCyc RXN-17631
1066. methylglyoxal + [protein]-L-cysteine = S-(1-hydroxy-2-oxopropyl)-[protein]-L-cysteine
   enzyme: no enzyme assigned
   note: natural substrates, protein
   ids: MetaCyc RXN-17633
1067. Nomega-(1-hydroxy-2-oxopropyl)-[protein]-L-arginine = [protein]-L-lysine-N-2-(4,5-dihydro-4-methyl-1H-imidazol-4,5-diol) + H+
   enzyme: no enzyme assigned
   note: natural substrates, protein
   ids: MetaCyc RXN-17635
1068. [protein]-L-lysine-N-2-(4,5-dihydro-4-methyl-1H-imidazol-4,5-diol) = [protein]-L-lysine-N-2-(4,5-dihydro-4-methyl-1H-imidazol-5-one) + H2O
   enzyme: no enzyme assigned
   note: natural substrates, protein
   ids: MetaCyc RXN-17636
1069. protein-L-methionine-(S)-S-oxide + e- + H+ = [protein]-L-methionine + H2O
   enzyme: no enzyme assigned
   note: natural substrates, protein
   ids: MetaCyc RXN-17651
1070. (25S)-26-hydroxycholesterol + reduced ferredoxin [iron-sulfur] cluster + H+ + dioxygen = (25S)-26-oxocholesterol + oxidized ferredoxin [iron-sulfur] cluster + H2O
   enzyme: no enzyme assigned
   note: natural substrates, generic, protein
   ids: MetaCyc RXN-17653
1071. (25S)-26-oxocholesterol + reduced ferredoxin [iron-sulfur] cluster + dioxygen + H+ = (25S)-3beta-hydroxycholest-5-en-26-oate + oxidized ferredoxin [iron-sulfur] cluster + H2O
   enzyme: no enzyme assigned
   note: natural substrates, generic, protein
   ids: MetaCyc RXN-17654
1072. cholesterol + dioxygen + reduced ferredoxin [iron-sulfur] cluster + H+ = (25S)-26-hydroxycholesterol + H2O + oxidized ferredoxin [iron-sulfur] cluster
   enzyme: no enzyme assigned
   note: natural substrates, generic, protein
   ids: MetaCyc RXN-17655
1073. (25R)-26-hydroxycholesterol + reduced ferredoxin [iron-sulfur] cluster + dioxygen + H+ = (25R)-26-oxocholesterol + oxidized ferredoxin [iron-sulfur] cluster + H2O
   enzyme: no enzyme assigned
   note: natural substrates, generic, protein
   ids: MetaCyc RXN-17657
1074. (25R)-26-oxocholesterol + reduced ferredoxin [iron-sulfur] cluster + dioxygen + H+ = (25R)-3beta-hydroxycholest-5-en-26-oate + oxidized ferredoxin [iron-sulfur] cluster + H2O
   enzyme: no enzyme assigned
   note: natural substrates, generic, protein
   ids: MetaCyc RXN-17658
1075. electron-transfer quinone + H+ + e- = electron-transfer quinol
   enzyme: no enzyme assigned
   note: natural substrates
   ids: MetaCyc RXN-17661,RXN-21273,RXN0-5259
1076. protein-L-methionine-(R)-S-oxide + H+ + e- = [protein]-L-methionine + H2O
   enzyme: no enzyme assigned
   note: natural substrates, protein
   ids: MetaCyc RXN-17662
1077. (2-aminobenzoyl)acetate + H+ = 2-aminoacetophenone + CO2
   enzyme: no enzyme assigned
   note: natural substrates
   ids: MetaCyc RXN-17706
1078. 2-(hydroxylamino)benzoylacetate + [PqsC protein]-S-octanoyl-L-cysteine + H+ = 2-(hydroxylamino)benzoyloctanoate + [PqsC protein]-L-cysteine + CO2
   enzyme: no enzyme assigned
   note: This is a multi-step reaction that has not been completely characterized |CITS: [20738404]|.; natural substrates, protein
   ids: MetaCyc RXN-17713
1079. 2-(hydroxylamino)benzoyloctanoate = 2-heptyl-4-hydroxyquinoline N-oxide + H2O
   enzyme: no enzyme assigned
   note: natural substrates
   ids: MetaCyc RXN-17714
1080. 2-oxobutanoate + H+ + e- = (S)-2-hydroxybutanoate
   enzyme: no enzyme assigned
   note: natural substrates
   ids: MetaCyc RXN-17751
1081. 3-oxo-5,6-didehydrosuberyl-CoA semialdehyde = 2-hydroxycyclohepta-1,4,6-triene-1-carboxyl-CoA + H2O
   enzyme: no enzyme assigned
   note: natural substrates
   ids: MetaCyc RXN-17752
1082. carbamoyl phosphate = cyanate + phosphate + H+
   enzyme: no enzyme assigned
   note: natural substrates
   ids: MetaCyc RXN-17753
1083. melibionate + H2O = D-galactopyranose + D-gluconate
   enzyme: no enzyme assigned
   note: natural substrates
   ids: MetaCyc RXN-17754
1084. H+ + melibionate = H+ + melibionate
   enzyme: no enzyme assigned
   note: natural substrates
   ids: MetaCyc RXN-17755
1085. glyoxylate + H+ + e- = glycolate
   enzyme: no enzyme assigned
   note: natural substrates
   ids: MetaCyc RXN-17757
1086. betaine aldehyde + H+ + e- = choline
   enzyme: no enzyme assigned
   note: natural substrates
   ids: MetaCyc RXN-17758
1087. glycine betaine + H+ + e- = betaine aldehyde hydrate
   enzyme: no enzyme assigned
   note: natural substrates
   ids: MetaCyc RXN-17759
1088. nocardicin G + dioxygen = nocardicin E + H2O + H+
   enzyme: no enzyme assigned
   note: natural substrates
   ids: MetaCyc RXN-17834
1089. nocardicin C + dioxygen + reduced ferredoxin [iron-sulfur] cluster + H+ = 2'-N-hydroxy-nocardicin c + H2O + oxidized ferredoxin [iron-sulfur] cluster
   enzyme: no enzyme assigned
   note: natural substrates, generic, protein
   ids: MetaCyc RXN-17840
1090. 2'-N-hydroxy-nocardicin c + dioxygen + reduced ferredoxin [iron-sulfur] cluster + H+ = 2'-N,N-dihydroxy-nocardicin c + H2O + oxidized ferredoxin [iron-sulfur] cluster
   enzyme: no enzyme assigned
   note: natural substrates, generic, protein
   ids: MetaCyc RXN-17841
1091. 2'-N,N-dihydroxy-nocardicin c = nocardicin A + H2O
   enzyme: no enzyme assigned
   note: natural substrates
   ids: MetaCyc RXN-17842
1092. [RNA ligase]-Ntau-(5'-guanosyl-phosphono)-L-histidine + [DNA]-nucleotide-3'-phosphate + H+ = [DNA]-(3')-diphospho-(5')-guanosine + [RNA ligase]-L-histidine
   enzyme: no enzyme assigned
   note: natural substrates, nucleotide, protein
   ids: MetaCyc RXN-17906
1093. [DNA]-(3')-diphospho-(5')-guanosine + 5'-hydroxy-nucleotide-[DNA] = deoxyribonucleate + GMP + H+
   enzyme: no enzyme assigned
   note: natural substrates, nucleotide
   ids: MetaCyc RXN-17907
1094. [RNA]-3'-ribonucleoside-3'-phosphate + GTP + H+ = [RNA]-3'-ribonucleoside-3'-(5'-diphosphoguanosine) + diphosphate
   enzyme: no enzyme assigned
   note: natural substrates, nucleotide
   ids: MetaCyc RXN-17909
1095. [RNA]-3'-ribonucleoside-3'-(5'-diphosphoguanosine) + 5'-hydroxy-ribonucleotide-3'-[RNA] = ribonucleate + GMP + H+
   enzyme: no enzyme assigned
   note: natural substrates, nucleotide
   ids: MetaCyc RXN-17910
1096. [DNA ligase]-N6-(5'-adenylyl)-L-lysine + 5'-phospho-[DNA] + H+ = adenosine-5'-diphospho-5'-[DNA] + [DNA ligase]-L-lysine
   enzyme: no enzyme assigned
   note: natural substrates, nucleotide, protein
   ids: MetaCyc RXN-17918
1097. adenosine-5'-diphospho-5'-[DNA] + [DNA]-3'-hydroxyl = deoxyribonucleate + AMP + H+
   enzyme: no enzyme assigned
   note: natural substrates, nucleotide
   ids: MetaCyc RXN-17919
1098. NAD+ + [DNA ligase]-L-lysine = [DNA ligase]-N6-(5'-adenylyl)-L-lysine + beta-nicotinamide D-ribonucleotide + H+
   enzyme: no enzyme assigned
   note: natural substrates, nucleotide, protein
   ids: MetaCyc RXN-17920
1099. GTP + [DNA ligase]-L-lysine = [DNA ligase]-L-lysine-guanylate + diphosphate + H+
   enzyme: no enzyme assigned
   note: natural substrates, nucleotide, protein
   ids: MetaCyc RXN-17921
1100. [DNA ligase]-L-lysine-guanylate + 5'-phospho-[DNA] + H+ = guaosine-5'-diphospho-5'-[DNA] + [DNA ligase]-L-lysine
   enzyme: no enzyme assigned
   note: natural substrates, nucleotide, protein
   ids: MetaCyc RXN-17922
1101. guaosine-5'-diphospho-5'-[DNA] + [DNA]-3'-hydroxyl = deoxyribonucleate + GMP + H+
   enzyme: no enzyme assigned
   note: natural substrates, nucleotide
   ids: MetaCyc RXN-17923
1102. ATP + [RNA ligase]-L-lysine = [DNA ligase]-N6-(5'-adenylyl)-L-lysine + diphosphate + H+
   enzyme: no enzyme assigned
   note: natural substrates, nucleotide, protein
   ids: MetaCyc RXN-17925
1103. [DNA ligase]-N6-(5'-adenylyl)-L-lysine + 5'-phospho-ribonucleoside-[RNA] + H+ = 5'-(5'-diphosphoadenosine)-(ribonucleoside)-[RNA] + [RNA ligase]-L-lysine
   enzyme: no enzyme assigned
   note: natural substrates, nucleotide, protein
   ids: MetaCyc RXN-17926
1104. [RNA]-3'-hydroxyl + 5'-(5'-diphosphoadenosine)-(ribonucleoside)-[RNA] = ribonucleate + AMP + H+
   enzyme: no enzyme assigned
   note: natural substrates, nucleotide
   ids: MetaCyc RXN-17927
1105. [RNA]-3'-ribonucleoside-3'-(5'-diphosphoadenosine) = [RNA]-3'-ribonucleoside-2,3'-cyclophosphate + AMP + H+
   enzyme: no enzyme assigned
   note: natural substrates, nucleotide
   ids: MetaCyc RXN-17928

Pathway: Reactions of EC class no EC number outside named pathways (BKMS-react)